probable carbamoyl transferase (PA5005)

Organism: Pseudomonas aeruginosa PAO1
Location: Outer Membrane Vesicle
General function: biosynthetic process
Specific function: catalytic activity